L-leucine biosynthesis in Mucor circinelloides f. lusitanicus (Mucor racemosus var. lusitanicus)

Class: Amino-acid biosynthesis

Sub-pathway: L-leucine from 3-methyl-2-oxobutanoate
Step 2 of 4: 3-isopropylmalate dehydratase, gene LEUA, UniProt P17279, EC 4.2.1.33
  (2R,3S)-3-isopropylmalate = (2S)-2-isopropylmalate [RHEA:32287]
  Cofactors: [4Fe-4S] cluster
  Function: Catalyzes the isomerization between 2-isopropylmalate and 3-isopropylmalate, via the formation of 2-isopropylmaleate.
